Causal activity model. Organism: Mus musculus.

1. protein serine kinase activity, enabled by Sik2 [mutant phenotype: PMID 21084751]
   input: Kat2b [PMID 21084751]
   part of: negative regulation of transcription by RNA polymerase II [PMID 21084751]
   directly negatively regulates (-) step 2 (Kat2b protein-lysine-acetyltransferase activity) [mutant phenotype: PMID 21084751]; step 5 (Pklr pyruvate kinase activity) [mutant phenotype: PMID 21084751]

2. protein-lysine-acetyltransferase activity, enabled by Kat2b [direct assay, genetic interaction: PMID 21084751]
   occurs in: nucleus [PMID 21084751]
   output: Mlxipl [PMID 21084751]
   part of: positive regulation of transcription by RNA polymerase II [PMID 21084751]
   directly positively regulates (+) step 4 (Mlxipl DNA-binding transcription activator activity, RNA polymerase II-specific) [direct assay: PMID 21084751]

3. RNA polymerase II-specific DNA-binding transcription factor binding, enabled by Mlx [direct assay: PMID 18606808]
   input: Mlxipl [PMID 21084751]
   occurs in: nucleus [PMID 21084751]
   part of: positive regulation of transcription by RNA polymerase II [PMID 14742444]
   directly positively regulates (+) step 4 (Mlxipl DNA-binding transcription activator activity, RNA polymerase II-specific) [direct assay: PMID 14742444]

4. DNA-binding transcription activator activity, RNA polymerase II-specific, enabled by Mlxipl [direct assay: PMID 21084751]
   occurs in: nucleus [PMID 21084751]
   part of: positive regulation of transcription by RNA polymerase II [PMID 14742444]
   indirectly positively regulates (+) step 5 (Pklr pyruvate kinase activity) [direct assay: PMID 21084751]

5. pyruvate kinase activity, enabled by Pklr [direct assay: PMID 7295297]
   occurs in: cytosol [PMID 30150719]
   part of: glycolytic process [PMID 7295297]

6. positive regulation of transcription by RNA polymerase II
   occurs in: hepatocyte [PMID 21084751]
   positively regulates (+) step 8 (glycolytic process)

7. negative regulation of transcription by RNA polymerase II
   negatively regulates (-) step 8 (glycolytic process) [mutant phenotype: PMID 21084751]

8. glycolytic process
   occurs in: hepatocyte [PMID 7295297]

Gene products: Kat2b, Mlx, Mlxipl, Pklr, Sik2

Model: positive regulation of transcription from RNA polymerase II promoter by glucose 1 (Mouse)